AHCTF1P1 (Homo sapiens): relations recorded in Comparative Toxicogenomics Database

AHCTF1P1 is affected by bisphenol A [PMID 31601247].